# hsa-miR-6729-5p

Organism: Homo sapiens
Source: miRTarBase
Content: experimentally tested microRNA to target interactions; genes are those of the organism named

Weak evidence from HITS-CLIP, PMID 19536157 (1):
HP1BP3

Weak evidence from HITS-CLIP, PMID 23313552 (15):
C5AR2, NLRP9, RPS19, LYZ, CHRFAM7A, DNA2, ALDH1B1, ZNF101, PPIL6, FAM234B, CHST6, RBM23, CCNB1, HERPUD2, ZYG11A

Weak evidence from HITS-CLIP, PMID 23706177 (8):
- PRXL2C (peroxiredoxin like 2C)
- CPM (carboxypeptidase M)
- RBM28 (RNA binding motif protein 28)
- NF2 (NF2, moesin-ezrin-radixin like (MERLIN) tumor suppressor)
- TMCO1 (transmembrane and coiled-coil domains 1)
- LIX1L (limb and CNS expressed 1 like)
- TRMO (tRNA methyltransferase O)
- MDM2 (MDM2 proto-oncogene)

Weak evidence from HITS-CLIP, PMID 23824327 (16):
ALG14, ALG9, ANKFY1, ATAT1, BMP3, DEFB105A, DEFB105B, LIN9, NUP42, OLFML2A, PXMP4, RNF115, SF3A1, SLC16A4, ZDHHC5, ZNF460

Weak evidence from HITS-CLIP, PMID 24906430 (2):
- LANCL3 (LanC like family member 3)
- ZNF543 (zinc finger protein 543)

Weak evidence from HITS-CLIP, PMID 27418678 (2):
- PLXNA3 (plexin A3)
- UBC (ubiquitin C)

Weak evidence from PAR-CLIP, PMID 20371350 (3):
CDC50B ZNF264 ZNF282

Weak evidence from PAR-CLIP, PMID 21572407 (16):
APOC3 C3 FUT9 GUF1 IFNAR2 MRPS10 ORC1 PAICS PIGR PLEKHA3 POLR3K QTRT2 SRP54 TBCCD1 TIMM8A ZNF43

Weak evidence from PAR-CLIP, PMID 23592263 (9):
- ZBTB7A (zinc finger and BTB domain containing 7A)
- AP4E1 (adaptor related protein complex 4 subunit epsilon 1)
- PAX2 (paired box 2)
- UBOX5 (U-box domain containing 5)
- RNPS1 (RNA binding protein with serine rich domain 1)
- SLC36A1 (solute carrier family 36 member 1)
- MRPS27 (mitochondrial ribosomal protein S27)
- THY1 (Thy-1 cell surface antigen)
- PDE4A (phosphodiesterase 4A)

Weak evidence from PAR-CLIP, PMID 26701625 (11):
MCM5, BCL9L, STK35, SNX11, ZNF835, RPL13A, NFIC, RHOB, ATG9A, IFITM3, CALM3

Weak evidence from PAR-CLIP, PMID 27292025 (20):
TSPEAR-AS2, RASSF9, SPC24, IFT54, GLB1L3, PCBD2, CBARP, C6orf141, MTURN, MIDN, PDF, ARL10, ORC6, NME1-NME2, MTHFD1, KIF5B, KCNN3, B3GALNT2, MRM3, ZNF850
